Organism: Xanthomonas oryzae pv. oryzae (strain MAFF 311018)

Sub-pathway: GMP from XMP (L-Gln route)
Step 1 of 1: GMP synthase [glutamine-hydrolyzing], gene guaA (XOO2063), UniProt Q2P3Q9, EC 6.3.5.2
  XMP + L-glutamine + ATP + H2O = GMP + L-glutamate + AMP + diphosphate + 2 H(+) [RHEA:11680]
  Evidence for the pathway: by sequence model

Pathway: GMP biosynthesis (purine metabolism) in Xanthomonas oryzae pv. oryzae (strain MAFF 311018).
